Reaction: NAD(1-) (CHEBI:57540) + sn-glycerol 3-phosphate(2-) (CHEBI:57597) => glycerone phosphate(2-) (CHEBI:57642) + hydron (CHEBI:15378) + NADH(2-) (CHEBI:57945)

Catalytic residues:
- Thr267 (Thr267 in PDB 1evy chain A, CATH 1.10.1040.10): electrostatic stabiliser
- Lys210 (Lys210 in PDB 1evy chain A, CATH 1.10.1040.10): proton acceptor, proton donor

Mechanism proposal 1 (rating 3 of 3): Lys 210 acts as the general base for the extraction of a proton from G3P, forming an intermediate with negative charge on the oxygen, stabilised by contacts with Thr 267. This intermediate then collapses via hydride transfer to the NAD+ cofactor to form the DHAP product.
Step 1. Lys210 abstracts a proton from the O-2 hydroxyl group of G3P.
Step 2. A hydride is transferred from G3P to NAD+ in an aromatic bimolecular nucleophilic addition reaction and the product is formed.
Step 3. In an inferred reaction step Lys210 is deprotonated to regenerate the native state of the enzyme.
Chemical components: inferred reaction step, overall product formed, native state of enzyme regenerated, hydride transfer, aromatic bimolecular nucleophilic addition, intermediate collapse, overall reactant used, intermediate formation, proton transfer
References: (PMID:12758080); (PMID:10801498)

The enzyme is glycerol-3-phosphate dehydrogenase (NAD+) (EC 1.1.1.8), M-CSA entry 593. Reference protein: GPD (P90551) of Leishmania mexicana.
Glycerol-3-phosphate dehydrogenase catalyses the interconversion of glycerol-3-phosphate (G3P) and Dihydroxyacetone-3-phosphate (DHAP), which is vital in the mitochondrial NAD/NADH shuttle. The dehydrogenase isolated from Leishmania mexicana (trypanosome) displays little sequence homology with the human system, thus may be a target for drug design.
